A mathematical model (Drosophila melanogaster)


Species
- MP: initial 0.0614368; UniProt P07663 per; CHEBI:33699; KEGG C02100
- CN: initial 1.34728; UniProt P07663 per; UniProt P49021 tim
- C: initial 0.207614; UniProt P49021 tim; UniProt P07663 per
- T2: initial 0.0145428; UniProt P49021 tim; KEGG C00562
- T1: initial 0.0213384; UniProt P49021 tim; KEGG C00562
- T0: initial 0.0217261; UniProt P49021 tim
- MT: initial 0.0860342; UniProt P49021 tim; CHEBI:33699; KEGG C02100
- P0: initial 0.0169928; UniProt P07663 per
- P1: initial 0.0141356; UniProt P07663 per; KEGG C00562
- P2: initial 0.0614368; UniProt P07663 per; KEGG C00562

Rules and equations
- d(MP)/dt = vsP * KIP^n / (KIP^n + CN^n) - (vmP * MP / (KmP + MP) + kd * MP)
- d(P0)/dt = ksP * MP + V2P * P1 / (K2P + P1) - (V1P * P0 / (K1P + P0) + kd * P0)
- d(P1)/dt = V1P * P0 / (K1P + P0) + V4P * P2 / (K4P + P2) - (V2P * P1 / (K2P + P1) + V3P * P1 / (K3P + P1) + kd * P1)
- d(P2)/dt = V3P * P1 / (K3P + P1) + k4 * C - (V4P * P2 / (K4P + P2) + k3 * P2 * T2 + vdP * P2 / (KdP + P2) + kd * P2)
- d(MT)/dt = vsT * KIT^n / (KIT^n + CN^n) - (vmT * MT / (KmT + MT) + kd * MT)
- d(T0)/dt = ksT * MT + V2T * T1 / (K2T + T1) - (V1T * T0 / (K1T + T0) + kd * T0)
- d(T1)/dt = V1T * T0 / (K1T + T0) + V4T * T2 / (K4T + T2) - (V2T * T1 / (K2T + T1) + V3T * T1 / (K3T + T1) + kd * T1)
- d(T2)/dt = V3T * T1 / (K3T + T1) + k4 * C - (V4T * T2 / (K4T + T2) + k3 * P2 * T2 + vdT * T2 / (KdT + T2) + kd * T2)
- d(C)/dt = k3 * P2 * T2 + k2 * CN - (k4 * C + k1 * C + kdC * C)
- d(CN)/dt = k1 * C - (k2 * CN + kdN * CN)
- Pt = P0 + P1 + P2 + C + CN

Parameters
vsP = 1.1; vmP = 1; KmP = 0.2; KIP = 1; ksP = 0.9; vdP = 2.2; KdP = 0.2; vsT = 1; vmT = 0.7; KmT = 0.2; KIT = 1; ksT = 0.9
vdT = 3; KdT = 0.2; kdC = 0.01; kdN = 0.01; k1 = 0.8; k2 = 0.2; k3 = 1.2; k4 = 0.6; kd = 0.01; V1P = 8; V1T = 8; V2P = 1
V2T = 1; V3P = 8; V3T = 8; V4P = 1; V4T = 1; K1P = 2; K1T = 2; K2P = 2; K2T = 2; K3P = 2; K3T = 2; K4P = 2
K4T = 2; n = 4

This is Leloup1999_CircadianRhythms_Drosophila (BioModels BIOMD0000000298).

Organism: Drosophila melanogaster
Publication: PMID 10643740
Annotated as: GO:0042752, KEGG dme04710

This a model from the article:
Limit cycle models for circadian rhythms based on transcriptional regulation in Drosophila and Neurospora.
Leloup JC, Gonze D, Goldbeter A. J Biol Rhythms.1999 Dec;14(6):433-48. 10643740,
Abstract:
We examine theoretical models for circadian oscillations based on transcriptional regulation in Drosophila and Neurospora. For Drosophila, the molecular model is based on the negative feedback exerted on the expression of the per and tim genes by the complex formed between the PER and TIM proteins. For Neurospora, similarly, the model relies on the feedback exerted on the expression of the frq gene by its protein product FRQ. In both models, sustained rhythmic variations in protein and mRNA levels occur in continuous darkness, in the form of limit cycle oscillations. The effect of light on circadian rhythms is taken into account in the models by considering that it triggers degradation of the TIM protein in Drosophila, and frq transcription in Neurospora. When incorporating the control exerted by light at the molecular level, we show that the models can account for the entrainment of circadian rhythms by light-dark cycles and for the damping of the oscillations in constant light, though such damping occurs more readily in the Drosophila model. The models account for the phase shifts induced by light pulses and allow the construction of phase response curves. These compare well with experimental results obtained in Drosophila. The model for Drosophila shows that when applied at the appropriate phase, light pulses of appropriate duration and magnitude can permanently or transiently suppress circadian rhythmicity. We investigate the effects of the magnitude of light-induced changes on oscillatory behavior. Finally, we discuss the common and distinctive features of circadian oscillations in the two organisms.
This particular version of the model has been translated from equations 1a-1j (Drosophila).
This model was taken from the CellML repository and automatically converted to SBML.
The original model was:
Leloup JC, Gonze D, Goldbeter A. (1999) - version02
The original CellML model was created by:
Lloyd, Catherine, May
The University of Auckland
The Bioengineering Institute